A KEGG ortholog group

## Diseases
Wieacker-Wolff syndrome (H02268)

## Functional classification
KEGG Orthology (KO) > Brite Hierarchies > Protein families: genetic information processing > Transcription factors
Transcription factors > Eukaryotic type > Zinc finger > Other zinc fingers

The ortholog described above: zinc finger C4H2 domain-contaning protein
KEGG ortholog K24369
Symbol: ZC4H2

## Genes in model organisms
Homo sapiens (human): ZC4H2
Mus musculus (house mouse): Zc4h2
Drosophila melanogaster (fruit fly): CG13001
Caenorhabditis elegans (nematode): ZK930.2, vab-23
Rattus norvegicus (rat): Zc4h2
Danio rerio (zebrafish): zc4h2

## References
Hirata H et al. ZC4H2 mutations are associated with arthrogryposis multiplex congenita and intellectual disability through impairment of central and peripheral synaptic plasticity. Am J Hum Genet 92:681-95 (2013) doi:10.1016/j.ajhg.2013.03.021
